jinfukang (part 7 of 14)
Homo sapiens, Comparative Toxicogenomics Database, MeSH C544151

- [Cisplatin co-treated with jinfukang] results in increased expression of HMOX1 mRNA (PMID 27392435)
- [Cisplatin co-treated with jinfukang] results in decreased expression of HNF4G mRNA (PMID 27392435)
- [Cisplatin co-treated with jinfukang] results in decreased expression of HNRNPDL mRNA (PMID 27392435)
- [Cisplatin co-treated with jinfukang] results in decreased expression of HNRNPH1 mRNA (PMID 27392435)
- [Cisplatin co-treated with jinfukang] results in decreased expression of HNRNPH3 mRNA (PMID 27392435)
- [Cisplatin co-treated with jinfukang] results in increased expression of HOGA1 mRNA (PMID 27392435)
- [Cisplatin co-treated with jinfukang] results in decreased expression of HOMER1 mRNA (PMID 27392435)
- [Cisplatin co-treated with jinfukang] results in decreased expression of HOTAIRM1 mRNA (PMID 27392435)
- [Cisplatin co-treated with jinfukang] results in increased expression of HOXA11-AS mRNA (PMID 27392435)
- [Cisplatin co-treated with jinfukang] results in decreased expression of HOXA2 mRNA (PMID 27392435)
- [Cisplatin co-treated with jinfukang] results in increased expression of HOXB13 mRNA (PMID 27392435)
- [Cisplatin co-treated with jinfukang] results in increased expression of HOXC5 mRNA (PMID 27392435)
- [Cisplatin co-treated with jinfukang] results in decreased expression of HOXC8 mRNA (PMID 27392435)
- [Cisplatin co-treated with jinfukang] results in decreased expression of HOXD10 mRNA (PMID 27392435)
- [Cisplatin co-treated with jinfukang] results in decreased expression of HOXD11 mRNA (PMID 27392435)
- [Cisplatin co-treated with jinfukang] results in increased expression of HPGD mRNA (PMID 27392435)
- [Cisplatin co-treated with jinfukang] results in increased expression of HPN mRNA (PMID 27392435)
- [Cisplatin co-treated with jinfukang] results in increased expression of HPN-AS1 mRNA (PMID 27392435)
- [Cisplatin co-treated with jinfukang] results in increased expression of HPS6 mRNA (PMID 27392435)
- Cisplatin promotes the reaction [jinfukang results in increased expression of HRAS mRNA] (PMID 27392435)
- jinfukang promotes the reaction [Cisplatin results in increased expression of HRAS mRNA] (PMID 27392435)
- [Cisplatin co-treated with jinfukang] results in decreased expression of HRH1 mRNA (PMID 27392435)
- [Cisplatin co-treated with jinfukang] results in decreased expression of HRK mRNA (PMID 27392435)
- [Cisplatin co-treated with jinfukang] results in increased expression of HRNR mRNA (PMID 27392435)
- [Cisplatin co-treated with jinfukang] results in increased expression of HROB mRNA (PMID 27392435)
- [Cisplatin co-treated with jinfukang] results in increased expression of HS3ST6 mRNA (PMID 27392435)
- [Cisplatin co-treated with jinfukang] results in increased expression of HSD11B1L mRNA (PMID 27392435)
- [Cisplatin co-treated with jinfukang] results in increased expression of HSD17B14 mRNA (PMID 27392435)
- [Cisplatin co-treated with jinfukang] results in increased expression of HSD17B4 mRNA (PMID 27392435)
- [Cisplatin co-treated with jinfukang] results in increased expression of HSD17B6 mRNA (PMID 27392435)
- [Cisplatin co-treated with jinfukang] results in increased expression of HSD17B7 mRNA (PMID 27392435)
- [Cisplatin co-treated with jinfukang] results in increased expression of HSD17B8 mRNA (PMID 27392435)
- [Cisplatin co-treated with jinfukang] results in increased expression of HSDL2 mRNA (PMID 27392435)
- [Cisplatin co-treated with jinfukang] results in increased expression of HSF4 mRNA (PMID 27392435)
- [Cisplatin co-treated with jinfukang] results in increased expression of HSPA12A mRNA (PMID 27392435)
- [Cisplatin co-treated with jinfukang] results in increased expression of HSPA1A mRNA (PMID 27392435)
- [Cisplatin co-treated with jinfukang] results in increased expression of HSPA1B mRNA (PMID 27392435)
- [Cisplatin co-treated with jinfukang] results in increased expression of HSPA2 mRNA (PMID 27392435)
- [Cisplatin co-treated with jinfukang] results in increased expression of HSPA6 mRNA (PMID 27392435)
- [Cisplatin co-treated with jinfukang] results in increased expression of HSPA8 mRNA (PMID 27392435)
- Cisplatin promotes the reaction [jinfukang results in increased expression of HSPB1 mRNA] (PMID 27392435)
- jinfukang promotes the reaction [Cisplatin results in increased expression of HSPB1 mRNA] (PMID 27392435)
- [Cisplatin co-treated with jinfukang] results in decreased expression of HSPB6 mRNA (PMID 27392435)
- [Cisplatin co-treated with jinfukang] results in decreased expression of HSPB9 mRNA (PMID 27392435)
- Cisplatin promotes the reaction [jinfukang results in increased expression of HYAL1 mRNA] (PMID 27392435)
- jinfukang promotes the reaction [Cisplatin results in increased expression of HYAL1 mRNA] (PMID 27392435)
- [Cisplatin co-treated with jinfukang] results in increased expression of HYAL2 mRNA (PMID 27392435)
- [Cisplatin co-treated with jinfukang] results in decreased expression of HYCC2 mRNA (PMID 27392435)
- [Cisplatin co-treated with jinfukang] results in decreased expression of HYDIN mRNA (PMID 27392435)
- [Cisplatin co-treated with jinfukang] results in decreased expression of IBA57 mRNA (PMID 27392435)
- [Cisplatin co-treated with jinfukang] results in increased expression of ICOSLG mRNA (PMID 27392435)
- [Cisplatin co-treated with jinfukang] results in increased expression of ID1 mRNA (PMID 27392435)
- [Cisplatin co-treated with jinfukang] results in increased expression of IDH1 mRNA (PMID 27392435)
- [Cisplatin co-treated with jinfukang] results in increased expression of IDH2 mRNA (PMID 27392435)
- [Cisplatin co-treated with jinfukang] results in increased expression of IDI1 mRNA (PMID 27392435)
- [Cisplatin co-treated with jinfukang] results in decreased expression of IDI2 mRNA (PMID 27392435)
- [Cisplatin co-treated with jinfukang] results in decreased expression of IDI2-AS1 mRNA (PMID 27392435)
- [Cisplatin co-treated with jinfukang] results in increased expression of IDUA mRNA (PMID 27392435)
- [Cisplatin co-treated with jinfukang] results in decreased expression of IFI27 mRNA (PMID 27392435)
- [Cisplatin co-treated with jinfukang] results in increased expression of IFI27L1 mRNA (PMID 27392435)
- [Cisplatin co-treated with jinfukang] results in increased expression of IFI30 mRNA (PMID 27392435)
- [Cisplatin co-treated with jinfukang] results in increased expression of IFI35 mRNA (PMID 27392435)
- Cisplatin promotes the reaction [jinfukang results in increased expression of IFI6 mRNA] (PMID 27392435)
- jinfukang promotes the reaction [Cisplatin results in increased expression of IFI6 mRNA] (PMID 27392435)
- [Cisplatin co-treated with jinfukang] results in decreased expression of IFIH1 mRNA (PMID 27392435)
- [Cisplatin co-treated with jinfukang] results in increased expression of IFIT1 mRNA (PMID 27392435)
- [Cisplatin co-treated with jinfukang] results in increased expression of IFIT2 mRNA (PMID 27392435)
- [Cisplatin co-treated with jinfukang] results in increased expression of IFIT3 mRNA (PMID 27392435)
- [Cisplatin co-treated with jinfukang] results in increased expression of IFT27 mRNA (PMID 27392435)
- [Cisplatin co-treated with jinfukang] results in increased expression of IFT46 mRNA (PMID 27392435)
- Cisplatin promotes the reaction [jinfukang results in decreased expression of IFT57 mRNA] (PMID 27392435)
- jinfukang promotes the reaction [Cisplatin results in decreased expression of IFT57 mRNA] (PMID 27392435)
- [Cisplatin co-treated with jinfukang] results in increased expression of IFT70B mRNA (PMID 27392435)
- [Cisplatin co-treated with jinfukang] results in increased expression of IFTAP mRNA (PMID 27392435)
- [Cisplatin co-treated with jinfukang] results in increased expression of IGDCC4 mRNA (PMID 27392435)
- [Cisplatin co-treated with jinfukang] results in increased expression of IGF2 mRNA (PMID 27392435)
- [Cisplatin co-treated with jinfukang] results in decreased expression of IGF2BP1 mRNA (PMID 27392435)
- [Cisplatin co-treated with jinfukang] results in increased expression of IGFBP1 mRNA (PMID 27392435)
- [Cisplatin co-treated with jinfukang] results in decreased expression of IGFBP3 mRNA (PMID 27392435)
- [Cisplatin co-treated with jinfukang] results in increased expression of IGFBP6 mRNA (PMID 27392435)
- [Cisplatin co-treated with jinfukang] results in increased expression of IGFL2 mRNA (PMID 27392435)
- [Cisplatin co-treated with jinfukang] results in increased expression of IGFL3 mRNA (PMID 27392435)
- [Cisplatin co-treated with jinfukang] results in increased expression of IGSF9B mRNA (PMID 27392435)
- [Cisplatin co-treated with jinfukang] results in increased expression of IKBKE mRNA (PMID 27392435)
- [Cisplatin co-treated with jinfukang] results in increased expression of IL10RB-DT mRNA (PMID 27392435)
- Cisplatin promotes the reaction [jinfukang results in decreased expression of IL11 mRNA] (PMID 27392435)
- jinfukang promotes the reaction [Cisplatin results in decreased expression of IL11 mRNA] (PMID 27392435)
- [Cisplatin co-treated with jinfukang] results in decreased expression of IL17RE mRNA (PMID 27392435)
- [Cisplatin co-treated with jinfukang] results in decreased expression of IL18BP mRNA (PMID 27392435)
- [Cisplatin co-treated with jinfukang] results in decreased expression of IL18R1 mRNA (PMID 27392435)
- [Cisplatin co-treated with jinfukang] results in decreased expression of IL1R1 mRNA (PMID 27392435)
- [Cisplatin co-treated with jinfukang] results in decreased expression of IL1RL1 mRNA (PMID 27392435)
- [Cisplatin co-treated with jinfukang] results in decreased expression of IL32 mRNA (PMID 27392435)
- [Cisplatin co-treated with jinfukang] results in decreased expression of IL6ST mRNA (PMID 27392435)
- [Cisplatin co-treated with jinfukang] results in decreased expression of IMMP2L mRNA (PMID 27392435)
- [Cisplatin co-treated with jinfukang] results in increased expression of IMP3 mRNA (PMID 27392435)
- [Cisplatin co-treated with jinfukang] results in decreased expression of IMP4 mRNA (PMID 27392435)
- [Cisplatin co-treated with jinfukang] results in decreased expression of ING3 mRNA (PMID 27392435)
- [Cisplatin co-treated with jinfukang] results in increased expression of ING4 mRNA (PMID 27392435)
- [Cisplatin co-treated with jinfukang] results in increased expression of INKA1 mRNA (PMID 27392435)
- [Cisplatin co-treated with jinfukang] results in decreased expression of INO80B-WBP1 mRNA (PMID 27392435)
- [Cisplatin co-treated with jinfukang] results in decreased expression of INO80D mRNA (PMID 27392435)
- [Cisplatin co-treated with jinfukang] results in decreased expression of INPP4B mRNA (PMID 27392435)
- [Cisplatin co-treated with jinfukang] results in decreased expression of INPP5A mRNA (PMID 27392435)
- [Cisplatin co-treated with jinfukang] results in increased expression of INSIG1 mRNA (PMID 27392435)
- [Cisplatin co-treated with jinfukang] results in decreased expression of INSL4 mRNA (PMID 27392435)
- [Cisplatin co-treated with jinfukang] results in increased expression of INSYN1 mRNA (PMID 27392435)
- [Cisplatin co-treated with jinfukang] results in increased expression of INSYN2A mRNA (PMID 27392435)
- [Cisplatin co-treated with jinfukang] results in decreased expression of INSYN2B mRNA (PMID 27392435)
- [Cisplatin co-treated with jinfukang] results in decreased expression of INTS6 mRNA (PMID 27392435)
- [Cisplatin co-treated with jinfukang] results in increased expression of IP6K3 mRNA (PMID 27392435)
- [Cisplatin co-treated with jinfukang] results in increased expression of IPP mRNA (PMID 27392435)
- [Cisplatin co-treated with jinfukang] results in increased expression of IPW mRNA (PMID 27392435)
- [Cisplatin co-treated with jinfukang] results in increased expression of IQANK1 mRNA (PMID 27392435)
- [Cisplatin co-treated with jinfukang] results in decreased expression of IQCJ-SCHIP1 mRNA (PMID 27392435)
- [Cisplatin co-treated with jinfukang] results in increased expression of IRF5 mRNA (PMID 27392435)
- [Cisplatin co-treated with jinfukang] results in increased expression of IRGQ mRNA (PMID 27392435)
- [Cisplatin co-treated with jinfukang] results in decreased expression of IRX3 mRNA (PMID 27392435)
- [Cisplatin co-treated with jinfukang] results in increased expression of ISCU mRNA (PMID 27392435)
- [Cisplatin co-treated with jinfukang] results in increased expression of ISG15 mRNA (PMID 27392435)
- [Cisplatin co-treated with jinfukang] results in decreased expression of ITGA1 mRNA (PMID 27392435)
- [Cisplatin co-treated with jinfukang] results in decreased expression of ITGA11 mRNA (PMID 27392435)
- [Cisplatin co-treated with jinfukang] results in increased expression of ITGA2B mRNA (PMID 27392435)
- [Cisplatin co-treated with jinfukang] results in increased expression of ITGA6 mRNA (PMID 27392435)
- [Cisplatin co-treated with jinfukang] results in decreased expression of ITGAV mRNA (PMID 27392435)
- [Cisplatin co-treated with jinfukang] results in increased expression of ITGAX mRNA (PMID 27392435)
- [Cisplatin co-treated with jinfukang] results in increased expression of ITGB4 mRNA (PMID 27392435)
- [Cisplatin co-treated with jinfukang] results in decreased expression of ITGB6 mRNA (PMID 27392435)
- [Cisplatin co-treated with jinfukang] results in increased expression of ITIH5 mRNA (PMID 27392435)
- Cisplatin promotes the reaction [jinfukang results in increased expression of ITM2B mRNA] (PMID 27392435)
- jinfukang promotes the reaction [Cisplatin results in increased expression of ITM2B mRNA] (PMID 27392435)
- [Cisplatin co-treated with jinfukang] results in increased expression of ITPKC mRNA (PMID 27392435)
- [Cisplatin co-treated with jinfukang] results in decreased expression of ITPR2 mRNA (PMID 27392435)
- [Cisplatin co-treated with jinfukang] results in increased expression of IZUMO4 mRNA (PMID 27392435)
- [Cisplatin co-treated with jinfukang] results in decreased expression of JADE1 mRNA (PMID 27392435)
- [Cisplatin co-treated with jinfukang] results in increased expression of JAG2 mRNA (PMID 27392435)
- [Cisplatin co-treated with jinfukang] results in decreased expression of JAZF1 mRNA (PMID 27392435)
- [Cisplatin co-treated with jinfukang] results in increased expression of JCAD mRNA (PMID 27392435)
- [Cisplatin co-treated with jinfukang] results in decreased expression of JMJD1C mRNA (PMID 27392435)
- [Cisplatin co-treated with jinfukang] results in increased expression of JMJD1C-AS1 mRNA (PMID 27392435)
- [Cisplatin co-treated with jinfukang] results in increased expression of JMJD4 mRNA (PMID 27392435)
- [Cisplatin co-treated with jinfukang] results in increased expression of JMJD7 mRNA (PMID 27392435)
- [Cisplatin co-treated with jinfukang] results in decreased expression of JMJD7-PLA2G4B mRNA (PMID 27392435)
- [Cisplatin co-treated with jinfukang] results in decreased expression of JPH2 mRNA (PMID 27392435)
- [Cisplatin co-treated with jinfukang] results in decreased expression of JPH3 mRNA (PMID 27392435)
- [Cisplatin co-treated with jinfukang] results in decreased expression of JPT1 mRNA (PMID 27392435)
- [Cisplatin co-treated with jinfukang] results in increased expression of JRK mRNA (PMID 27392435)
- [Cisplatin co-treated with jinfukang] results in decreased expression of JUN mRNA (PMID 27392435)
- Cisplatin promotes the reaction [jinfukang results in decreased expression of JUN mRNA] (PMID 27392435)
- jinfukang promotes the reaction [Cisplatin results in decreased expression of JUN mRNA] (PMID 27392435)
- [Cisplatin co-treated with jinfukang] results in decreased expression of JUNB mRNA (PMID 27392435)
- Cisplatin promotes the reaction [jinfukang results in decreased expression of JUNB mRNA] (PMID 27392435)
- jinfukang promotes the reaction [Cisplatin results in decreased expression of JUNB mRNA] (PMID 27392435)
- [Cisplatin co-treated with jinfukang] results in increased expression of JUP mRNA (PMID 27392435)
- [Cisplatin co-treated with jinfukang] results in decreased expression of KAAG1 mRNA (PMID 27392435)
- [Cisplatin co-treated with jinfukang] results in decreased expression of KALRN mRNA (PMID 27392435)
- [Cisplatin co-treated with jinfukang] results in increased expression of KANK3 mRNA (PMID 27392435)
- [Cisplatin co-treated with jinfukang] results in increased expression of KANSL1-AS1 mRNA (PMID 27392435)
- [Cisplatin co-treated with jinfukang] results in increased expression of KAT14 mRNA (PMID 27392435)
- [Cisplatin co-treated with jinfukang] results in increased expression of KAT2A mRNA (PMID 27392435)
- [Cisplatin co-treated with jinfukang] results in decreased expression of KAT2B mRNA (PMID 27392435)
- [Cisplatin co-treated with jinfukang] results in increased expression of KBTBD7 mRNA (PMID 27392435)
- [Cisplatin co-treated with jinfukang] results in decreased expression of KBTBD8 mRNA (PMID 27392435)
- [Cisplatin co-treated with jinfukang] results in increased expression of KCNA7 mRNA (PMID 27392435)
- [Cisplatin co-treated with jinfukang] results in increased expression of KCNAB2 mRNA (PMID 27392435)
- [Cisplatin co-treated with jinfukang] results in increased expression of KCNB1 mRNA (PMID 27392435)
- [Cisplatin co-treated with jinfukang] results in increased expression of KCNC4 mRNA (PMID 27392435)
- [Cisplatin co-treated with jinfukang] results in decreased expression of KCND1 mRNA (PMID 27392435)
- [Cisplatin co-treated with jinfukang] results in decreased expression of KCNG1 mRNA (PMID 27392435)
- [Cisplatin co-treated with jinfukang] results in decreased expression of KCNH1 mRNA (PMID 27392435)
- [Cisplatin co-treated with jinfukang] results in decreased expression of KCNH3 mRNA (PMID 27392435)
- [Cisplatin co-treated with jinfukang] results in increased expression of KCNJ11 mRNA (PMID 27392435)
- [Cisplatin co-treated with jinfukang] results in decreased expression of KCNJ14 mRNA (PMID 27392435)
- [Cisplatin co-treated with jinfukang] results in decreased expression of KCNJ6 mRNA (PMID 27392435)
- Cisplatin promotes the reaction [jinfukang results in decreased expression of KCNMA1 mRNA] (PMID 27392435)
- jinfukang promotes the reaction [Cisplatin results in decreased expression of KCNMA1 mRNA] (PMID 27392435)
- [Cisplatin co-treated with jinfukang] results in increased expression of KCNN4 mRNA (PMID 27392435)
- [Cisplatin co-treated with jinfukang] results in decreased expression of KCNQ3 mRNA (PMID 27392435)
- [Cisplatin co-treated with jinfukang] results in increased expression of KCP mRNA (PMID 27392435)
- [Cisplatin co-treated with jinfukang] results in increased expression of KCTD17 mRNA (PMID 27392435)
- [Cisplatin co-treated with jinfukang] results in increased expression of KCTD7 mRNA (PMID 27392435)
- [Cisplatin co-treated with jinfukang] results in decreased expression of KDM3A mRNA (PMID 27392435)
- [Cisplatin co-treated with jinfukang] results in increased expression of KDM4B mRNA (PMID 27392435)
- [Cisplatin co-treated with jinfukang] results in decreased expression of KDM4C mRNA (PMID 27392435)
- [Cisplatin co-treated with jinfukang] results in decreased expression of KDM6B mRNA (PMID 27392435)
- [Cisplatin co-treated with jinfukang] results in increased expression of KDM7A-DT mRNA (PMID 27392435)
- [Cisplatin co-treated with jinfukang] results in increased expression of KEAP1 mRNA (PMID 27392435)
- [Cisplatin co-treated with jinfukang] results in decreased expression of KHDC4 mRNA (PMID 27392435)
- [Cisplatin co-treated with jinfukang] results in increased expression of KHK mRNA (PMID 27392435)
- [Cisplatin co-treated with jinfukang] results in increased expression of KIAA0319 mRNA (PMID 27392435)
- [Cisplatin co-treated with jinfukang] results in decreased expression of KIAA0825 mRNA (PMID 27392435)
- [Cisplatin co-treated with jinfukang] results in decreased expression of KIAA1549L mRNA (PMID 27392435)
- [Cisplatin co-treated with jinfukang] results in decreased expression of KIF18A mRNA (PMID 27392435)
- [Cisplatin co-treated with jinfukang] results in increased expression of KIF20A mRNA (PMID 27392435)
- [Cisplatin co-treated with jinfukang] results in decreased expression of KIF23 mRNA (PMID 27392435)
- [Cisplatin co-treated with jinfukang] results in decreased expression of KIF2C mRNA (PMID 27392435)
- [Cisplatin co-treated with jinfukang] results in decreased expression of KIFAP3 mRNA (PMID 27392435)
- [Cisplatin co-treated with jinfukang] results in decreased expression of KIRREL3 mRNA (PMID 27392435)
- [Cisplatin co-treated with jinfukang] results in increased expression of KITLG mRNA (PMID 27392435)
- Cisplatin promotes the reaction [jinfukang results in decreased expression of KLF10 mRNA] (PMID 27392435)
- jinfukang promotes the reaction [Cisplatin results in decreased expression of KLF10 mRNA] (PMID 27392435)
- [Cisplatin co-treated with jinfukang] results in decreased expression of KLF12 mRNA (PMID 27392435)
- [Cisplatin co-treated with jinfukang] results in decreased expression of KLF2 mRNA (PMID 27392435)
- [Cisplatin co-treated with jinfukang] results in decreased expression of KLF4 mRNA (PMID 27392435)
- [Cisplatin co-treated with jinfukang] results in decreased expression of KLF6 mRNA (PMID 27392435)
- [Cisplatin co-treated with jinfukang] results in decreased expression of KLF7 mRNA (PMID 27392435)
- [Cisplatin co-treated with jinfukang] results in increased expression of KLHDC2 mRNA (PMID 27392435)
- [Cisplatin co-treated with jinfukang] results in increased expression of KLHDC9 mRNA (PMID 27392435)
- [Cisplatin co-treated with jinfukang] results in increased expression of KLHL12 mRNA (PMID 27392435)
- [Cisplatin co-treated with jinfukang] results in decreased expression of KLHL29 mRNA (PMID 27392435)
- [Cisplatin co-treated with jinfukang] results in increased expression of KLHL30 mRNA (PMID 27392435)
- [Cisplatin co-treated with jinfukang] results in decreased expression of KLHL4 mRNA (PMID 27392435)
- [Cisplatin co-treated with jinfukang] results in increased expression of KLHL7-DT mRNA (PMID 27392435)
- [Cisplatin co-treated with jinfukang] results in increased expression of KLLN mRNA (PMID 27392435)
- [Cisplatin co-treated with jinfukang] results in decreased expression of KLRC3 mRNA (PMID 27392435)
- [Cisplatin co-treated with jinfukang] results in increased expression of KLRG2 mRNA (PMID 27392435)
- [Cisplatin co-treated with jinfukang] results in decreased expression of KMT2C mRNA (PMID 27392435)
- [Cisplatin co-treated with jinfukang] results in increased expression of KRABD2 mRNA (PMID 27392435)
- [Cisplatin co-treated with jinfukang] results in increased expression of KRABD3 mRNA (PMID 27392435)
- [Cisplatin co-treated with jinfukang] results in decreased expression of KRAS mRNA (PMID 27392435)
- [Cisplatin co-treated with jinfukang] results in increased expression of KREMEN2 mRNA (PMID 27392435)
- [Cisplatin co-treated with jinfukang] results in increased expression of KRT15 mRNA (PMID 27392435)
- [Cisplatin co-treated with jinfukang] results in increased expression of KRT19 mRNA (PMID 27392435)
- [Cisplatin co-treated with jinfukang] results in increased expression of KRT4 mRNA (PMID 27392435)
- [Cisplatin co-treated with jinfukang] results in decreased expression of KRT7 mRNA (PMID 27392435)
- [Cisplatin co-treated with jinfukang] results in decreased expression of KRT80 mRNA (PMID 27392435)
- [Cisplatin co-treated with jinfukang] results in decreased expression of KRT81 mRNA (PMID 27392435)
- [Cisplatin co-treated with jinfukang] results in decreased expression of KRT83 mRNA (PMID 27392435)
- [Cisplatin co-treated with jinfukang] results in decreased expression of KRT85 mRNA (PMID 27392435)
- [Cisplatin co-treated with jinfukang] results in decreased expression of KRT86 mRNA (PMID 27392435)
- [Cisplatin co-treated with jinfukang] results in decreased expression of KRTAP5-1 mRNA (PMID 27392435)
- [Cisplatin co-treated with jinfukang] results in decreased expression of KSR2 mRNA (PMID 27392435)
- [Cisplatin co-treated with jinfukang] results in increased expression of KTN1-AS1 mRNA (PMID 27392435)
- [Cisplatin co-treated with jinfukang] results in increased expression of KYAT1 mRNA (PMID 27392435)
- [Cisplatin co-treated with jinfukang] results in decreased expression of L1CAM mRNA (PMID 27392435)
- [Cisplatin co-treated with jinfukang] results in increased expression of L3MBTL1 mRNA (PMID 27392435)
- [Cisplatin co-treated with jinfukang] results in increased expression of LACC1 mRNA (PMID 27392435)
- [Cisplatin co-treated with jinfukang] results in decreased expression of LAMC2 mRNA (PMID 27392435)
- [Cisplatin co-treated with jinfukang] results in increased expression of LAMC3 mRNA (PMID 27392435)
- [Cisplatin co-treated with jinfukang] results in increased expression of LAMP3 mRNA (PMID 27392435)
- [Cisplatin co-treated with jinfukang] results in increased expression of LAMTOR2 mRNA (PMID 27392435)
- [Cisplatin co-treated with jinfukang] results in increased expression of LAMTOR4 mRNA (PMID 27392435)
- [Cisplatin co-treated with jinfukang] results in decreased expression of LANCL2 mRNA (PMID 27392435)
- [Cisplatin co-treated with jinfukang] results in decreased expression of LARGE1 mRNA (PMID 27392435)
- [Cisplatin co-treated with jinfukang] results in decreased expression of LARP1B mRNA (PMID 27392435)
- [Cisplatin co-treated with jinfukang] results in increased expression of LAT mRNA (PMID 27392435)
- [Cisplatin co-treated with jinfukang] results in decreased expression of LATS2 mRNA (PMID 27392435)
- [Cisplatin co-treated with jinfukang] results in decreased expression of LBH mRNA (PMID 27392435)
- [Cisplatin co-treated with jinfukang] results in increased expression of LCE1B mRNA (PMID 27392435)
- [Cisplatin co-treated with jinfukang] results in increased expression of LCE1E mRNA (PMID 27392435)
- [Cisplatin co-treated with jinfukang] results in increased expression of LCE1F mRNA (PMID 27392435)
- [Cisplatin co-treated with jinfukang] results in decreased expression of LCLAT1 mRNA (PMID 27392435)
- [Cisplatin co-treated with jinfukang] results in increased expression of LCN2 mRNA (PMID 27392435)
- [Cisplatin co-treated with jinfukang] results in decreased expression of LCORL mRNA (PMID 27392435)
- [Cisplatin co-treated with jinfukang] results in increased expression of LDB1 mRNA (PMID 27392435)
- [Cisplatin co-treated with jinfukang] results in increased expression of LDHD mRNA (PMID 27392435)
- [Cisplatin co-treated with jinfukang] results in increased expression of LDLR mRNA (PMID 27392435)
- [Cisplatin co-treated with jinfukang] results in increased expression of LDLRAP1 mRNA (PMID 27392435)
- [Cisplatin co-treated with jinfukang] results in decreased expression of LEAP2 mRNA (PMID 27392435)
- [Cisplatin co-treated with jinfukang] results in decreased expression of LEPR mRNA (PMID 27392435)
- [Cisplatin co-treated with jinfukang] results in increased expression of LFNG mRNA (PMID 27392435)
- [Cisplatin co-treated with jinfukang] results in increased expression of LGALS3BP mRNA (PMID 27392435)
- [Cisplatin co-treated with jinfukang] results in increased expression of LGMN mRNA (PMID 27392435)
- [Cisplatin co-treated with jinfukang] results in increased expression of LGR4 mRNA (PMID 27392435)
- [Cisplatin co-treated with jinfukang] results in decreased expression of LHB mRNA (PMID 27392435)
- [Cisplatin co-treated with jinfukang] results in decreased expression of LHFPL6 mRNA (PMID 27392435)
- [Cisplatin co-treated with jinfukang] results in increased expression of LHX3 mRNA (PMID 27392435)
- [Cisplatin co-treated with jinfukang] results in decreased expression of LHX8 mRNA (PMID 27392435)
- [Cisplatin co-treated with jinfukang] results in decreased expression of LIF mRNA (PMID 27392435)
- [Cisplatin co-treated with jinfukang] results in increased expression of LIG1 mRNA (PMID 27392435)
- [Cisplatin co-treated with jinfukang] results in increased expression of LIMD2 mRNA (PMID 27392435)
- [Cisplatin co-treated with jinfukang] results in decreased expression of LIMS1 mRNA (PMID 27392435)
- [Cisplatin co-treated with jinfukang] results in decreased expression of LIMS2 mRNA (PMID 27392435)
- [Cisplatin co-treated with jinfukang] results in decreased expression of LIN37 mRNA (PMID 27392435)
